Regulator: 2-formamido-N(1)-(5-O-phosphonato-beta-D-ribosyl)acetamidine
Type: small molecule
Organism: Homo sapiens
Identifier: CHEBI:147287

Targets:
2-formamido-N(1)-(5-O-phosphonato-beta-D-ribosyl)acetamidine (small molecule) up-regulates the quantity of 5-amino-1-(5-phosphonato-beta-D-ribosyl)imidazol-3-ium (small molecule) as its precursor. PMID 33179964